Text mining of the figure suggests these Homo sapiens genes: STAT3, MTOR, VEGFA, TLR4, PIGF

Caption: Therapeutic potential of ginkgetin (GK) across disease systems: (1) Metabolic disorders: GK suppresses adipogenesis, hepatic steatosis and fibrosis by inhibiting STAT5 and STAT1/STAT3 signaling, regulating macrophage polarization, and reduces oxidative stress, inflammatory responses and extracellular matrix deposition via the AMPK/mTOR pathway; (2) Cardiovascular diseases: GK improves lipid metabolism, attenuates vascular inflammation and oxidative stress, reduces cardiomyocyte apoptosis, and promotes angiogenesis through modulation of MMP-2/9, VEGF-A and caspase-3; (3) Neurological disorders: GK alleviates neuroinflammation by inhibiting NF-κB, JAK/STAT and TLR4 pathways, preserves mitochondrial integrity and iron homeostasis, and promotes peripheral nerve regeneration via the PlGF/p38 MAPK axis; (4) Skeletal disease: GK suppresses IL-1β-induced inflammation and extracellular matrix degradation, restores autophagic balance, inhibits chondrocyte apoptosis and osteoclast differentiation, reduces bone resorption, and preserves bone mass. Created with BioRender. Sun, Z. (2026) https://app.biorender.com/illustrations/696c580e3c5ff191ef28e1d6?slideId=7bbb521c-814e-457d-9b24-ca82bd9411ee (accessed on 20 March 2026)
Paper: Ginkgetin: A Promising Multitarget Agent for Diverse Diseases. Zhitong Sun, et al. Biomolecules. 2026 Apr;16(4). PMC13113499, F4
Pathway figure: Ginkgetin: A Promising Multitarget Agent for Diverse Diseases
